DYRK1A (dual specificity tyrosine phosphorylation regulated kinase 1A)
Homo sapiens, Phospho.ELM

Substrates and sites (5):
- SNCA (synuclein alpha): S87
- SPRY2 (sprouty RTK signaling antagonist 2): T75 PGLKPAPRPSTQHKHERLHGL; PMID 18678649
- DNM1 (dynamin 1): S857 SGQASPSRPESPRPPFDL; PMID 15287745
- FOXO1 (forkhead box O1): S329 SNASTISGRLSPIMTEQDDLG; PMID 11311120
- AMPH (amphiphysin): S293 PASPAPARPRSPSQTRKGPPV; PMID 16733250
